# GTPase IMAP family member 7 (gene GIMAP7, UniProt Q8NHV1, HMDBP08428, locus 7q36.1); also called IAN-7, Immunity-associated nucleotide 7 protein

Organism: Homo sapiens
General function: Involved in GTP binding
Domains: AIG1 (PF04548)

## Associated metabolites
Guanosine triphosphate; N1-Acetylspermine

## Gene Ontology
Function: nucleotide binding; gtp binding; guanyl ribonucleotide binding; guanyl nucleotide binding; purine nucleotide binding; binding

## References
PMID 15489334